Regulator: CTSH (cathepsin H)
Species: Homo sapiens
Database: CollecTRI2
Regulator class: other regulator or complex
Content: signed links from curated resources and from text mining of abstracts (ExTRI2); counts in brackets are statements of an increase or a decrease

Activated targets (2):
- MMP3 (matrix metallopeptidase 3): GOA; PMID 21217776
- MMP2 (matrix metallopeptidase 2): GOA; PMID 21217776
